Organism: Salmonella paratyphi A (strain AKU_12601)

Sub-pathway: CMP-3-deoxy-D-manno-octulosonate from 3-deoxy-D-manno-octulosonate and CTP
Step 1 of 1: 3-deoxy-manno-octulosonate cytidylyltransferase, gene kdsB (SSPA1683), UniProt B5BBP0, EC 2.7.7.38
  3-deoxy-alpha-D-manno-oct-2-ulosonate + CTP = CMP-3-deoxy-beta-D-manno-octulosonate + diphosphate [RHEA:23448]
  Location: Cytoplasm
  Function: Activates KDO (a required 8-carbon sugar) for incorporation into bacterial lipopolysaccharide in Gram-negative bacteria.
  Evidence for the pathway: by sequence model

Pathway: CMP-3-deoxy-D-manno-octulosonate biosynthesis (nucleotide-sugar biosynthesis) in Salmonella paratyphi A (strain AKU_12601).
